1-O-hexadecyl-sn-glycerol + ATP = 1-O-hexadecyl-sn-glycero-3-phosphate + ADP + H(+)
Rhea reaction RHEA:41672

Left side:
- 1-O-hexadecyl-sn-glycerol: CHEBI:34115; formula C19H40O3, charge 0; SMILES CCCCCCCCCCCCCCCCOC[C@@H](O)CO
- ATP [ATP(4−)]: CHEBI:30616; formula C10H12N5O13P3, charge -4; SMILES Nc1ncnc2c1ncn2[C@@H]1O[C@H](COP(=O)([O-])OP(=O)([O-])OP(=O)([O-])[O-])[C@@H](O)[C@H]1O
Right side:
- 1-O-hexadecyl-sn-glycero-3-phosphate [1-hexadecyl-sn-glycero-3-phosphate(2−)]: CHEBI:77580; formula C19H39O6P, charge -2; SMILES CCCCCCCCCCCCCCCCOC[C@@H](O)COP(=O)([O-])[O-]
- ADP [ADP(3−)]: CHEBI:456216; formula C10H12N5O10P2, charge -3; SMILES Nc1ncnc2c1ncn2[C@@H]1O[C@H](COP(=O)([O-])OP(=O)([O-])[O-])[C@@H](O)[C@H]1O
- H(+) [hydron]: CHEBI:15378; formula H, charge 1; SMILES [H+]
Reaction SMILES (left to right): CCCCCCCCCCCCCCCCOC[C@@H](O)CO.NC1=NC=NC2=C1N=CN2[C@@H]1O[C@H](COP(=O)([O-])OP(=O)([O-])OP(=O)([O-])[O-])[C@@H](O)[C@H]1O>>CCCCCCCCCCCCCCCCOC[C@@H](O)COP(=O)([O-])[O-].NC1=NC=NC2=C1N=CN2[C@@H]1O[C@H](COP(=O)([O-])OP(=O)([O-])[O-])[C@@H](O)[C@H]1O.[H+]
Status: approved, chemically balanced.
Gene Ontology function: GO:0047649 alkylglycerol kinase activity
Specific form of: a 1-O-alkyl-sn-glycerol + ATP = a 1-O-alkyl-sn-glycero-3-phosphate + ADP + H(+) (RHEA:16937)

Enzymes curated in Swiss-Prot (11 proteins, 5 organisms):
- Homo sapiens (Human): DGKA, Diacylglycerol kinase alpha (P23743; physiological direction left-to-right; by similarity); DGKQ, Diacylglycerol kinase theta (P52824; physiological direction left-to-right; experimental; PMID:22627129); DGKZ, Diacylglycerol kinase zeta (Q13574; physiological direction left-to-right; experimental; PMID:22627129)
- Rattus norvegicus (Rat): Dgkq, Diacylglycerol kinase theta (D3ZEY4; physiological direction left-to-right; by similarity); Dgkz, Diacylglycerol kinase zeta (O08560; physiological direction left-to-right; by similarity); Dgka, Diacylglycerol kinase alpha (P51556; physiological direction left-to-right; experimental; PMID:22627129)
- Bos taurus (Bovine): DGKA, Diacylglycerol kinase alpha (A0JN54; physiological direction left-to-right; by similarity)
- Mus musculus (Mouse): Dgka, Diacylglycerol kinase alpha (O88673; physiological direction left-to-right; by similarity); Dgkq, Diacylglycerol kinase theta (Q6P5E8; physiological direction left-to-right; by similarity); Dgkz, Diacylglycerol kinase zeta (Q80UP3; physiological direction left-to-right; by similarity)
- Sus scrofa (Pig): DGKA, Diacylglycerol kinase alpha (P20192; physiological direction left-to-right; by similarity)

Literature: PMID:22627129
